Type: protein
Organism: Homo sapiens

Curated causal relations that act on it:
LYN (Tyrosine-protein kinase Lyn) up-regulates the activity of [this protein] by phosphorylation at Tyr72 (NIQELNVySEAQEPK).
  Evidence (PMID 17640867; Homo sapiens, HEK-293 cell): Of a total of 11 tyrosine sites in [this protein], we mutated Tyr(22), Tyr(72), Tyr(198), and Tyr(257) to phenylalanine and demonstrated that [this protein] was phosphorylated by Lyn only at Tyr(72) and that this tyrosine site is proximal to the LD3 domain. We further show that [this protein] suppressed the secretion of interleukin-2 by BCR-activated A20 B cells and that this inhibition was abrogated in the Y72F [this protein] mutant, indicating that the phosphorylation of Tyr(72) is critical for the biological function of [this protein].

Regulated entity: LPXN
Identifier: O60711
Protein name: Leupaxin